Foxred1 (MGI:MGI:2446262)
GO-CAM causal activity model. Organism: Mus musculus.

Other statements:
- Foxred1 (located in mitochondrion) [PMID 18614015]